MNXR203846: long-chain acyl-[ACP]:L-phenylalanine N-acyltransferase

Reaction: holo-[ACP] (MNXM1091285) + N-(11-methyldodecanoyl)-L-phenylalanine (MNXM1412175) = 11-methyldodecanoyl-[ACP] (MNXM1563559) + L-phenylalanine (MNXM741664)
Not balanced or not checked.
EC numbers: 2.3.1.327 (long-chain acyl-[ACP]:L-phenylalanine N-acyltransferase)

The same reaction in each source database:
- Rhea 84091: 11-methyldodecanoyl-[ACP] + L-phenylalanine = N-(11-methyldodecanoyl)-L-phenylalanine + holo-[ACP] + H(+)
